Pathway figure: AhR-CYP1A pathway induced by PAHs and interference in the HPGL axis
Paper: Polycyclic Aromatic Hydrocarbons in Marine Environments Affect Fish Reproduction—A Critical Review. Roberta Pozzan, et al. Toxics. 2025 Sep;13(9). PMC12473899, F1

Caption: AhR-CYP1A pathway induced by PAHs and interference in the HPGL axis. After crossing the cell membrane, PAHs bind to the aromatic hydrocarbon receptor (AhR), activating the transcription of the Cyp1a gene in the nucleus. The CYP1A enzyme metabolizes PAHs into reactive and toxic compounds, which promote the generation of reactive oxygen species (ROS), leading to oxidative stress and cellular damage. In parallel, these metabolites negatively interfere with the expression and function of aromatase (CYP19A1), the enzyme responsible for the conversion of androgens into 17β-estradiol (E2). The reduction in E2 synthesis compromises hormonal signaling and results in dysregulation of the hypothalamic-pituitary-gonad-lobe (HPGL) axis, negatively affecting the reproductive function of exposed fish
